Organism: Homo sapiens
Category: Metabolite Pathway / Drug Metabolism

Summary
Moexipril (trade name: Univasc) belongs to the class of drugs known as angiotensin-converting enzyme (ACE) inhibitors and is used primarily to lower high blood pressure (hypertension). This drug can also be used in the treatment of congestive heart failure and type II diabetes. Moexipril is a prodrug which, following oral administration, undergoes biotransformation in vivo into its active form moexiprilat via cleavage of its ester group by the liver. Angiotensin-converting enzyme (ACE) is a component of the body's renin–angiotensin–aldosterone system (RAAS) and cleaves inactive angiotensin I into the active vasoconstrictor angiotensin II. ACE (or kininase II) also degrades the potent vasodilator bradykinin. Consequently, ACE inhibitors decrease angiotensin II concentrations and increase bradykinin concentrations resulting in blood vessel dilation and thereby lowering blood pressure.

Reactions
1. Moexipril => Moexiprilat
2. Transport: Moexiprilat => Moexiprilat

Regulation
Inhibition (-): Angiotensin-converting enzyme (ACE); Moexiprilat; Moexipril inhibition of ACE

Linked pathways
Moexipril inhibition of ACE

Proteins
Angiotensin-converting enzyme (ACE, P12821)

Metabolites
Moexipril; Moexiprilat

References
PMID 15030263, PMID 1649623, PMID 10769174, PMID 10969042

Pathway: Moexipril Metabolism Pathway (SMP0000595, PW000571)